Pathway figure: Constitutive NFKB pathway activation in multiple myeloma
Paper: Oncogenic Activation of NF-κB. Louis M. Staudt. Cold Spring Harb Perspect Biol. 2010 Jun;2(6):a000109. PMC2869521, Figure 3
Text mining of the figure suggests these Homo sapiens genes: CD40, LTBR, TRAF2, TRAF3, CYLD, IK, RELB

Caption: Constitutive NF-κB pathway activation in multiple myeloma. (A) Genetic abnormalities that activate NF-κB in multiple myeloma. Gray boxes highlight recurrent genetic aberrations in multiple myeloma involving NF-κB pathway components. The kinase NIK is tethered to the ubiquitin ligases c-IAP1 and/c-IAP2 (c-IAP1/2) by TRAF2 and TRAF3, leading to rapid turnover of NIK protein because of c-IAP1/2-catalyzed K46-linked polyubiquitination. On recruitment to a subset of TNF receptor-family proteins—notably CD40, TACI, and lymphotoxin-β receptor (LTBR)—TRAF2 ubiquitin ligase activity is induced, leading to K63-linked polyubiquitination of c-IAP1/2. The K46-linked ubiquitin ligase activity of c-IAP1/2 is directed toward TRAF3, leading to its proteasomal degradation. NIK is liberated and stabilized in the process. NIK overexpression stimulates both the classical and alternative NF-κB pathways. The deubiquitinase CYLD negative regulates this signaling pathway by removing K63-linked polyubiquitin chains from IKKγ. (B) Model of NF-κB activation during the genesis of multiple myeloma. Normal plasma cells receive signals from BAFF and APRIL, two TNF family ligands in the bone marrow microenvironment. Their receptors, TACI and BCMA, are highly expressed in multiple myeloma and signal to NF-κB through both the classical and alternative NF-κB pathways. Initial transformation is often caused by oncogenic translocations, but the myeloma cell may still remain dependent on the bone marrow microenvironment to receive prosurvival NF-κB signals. Myeloma cells that acquire mutations that cause constitutive NF-κB pathway activation are selected because they allow the malignant cells to survive and proliferate without being limited by the bone marrow microenvironment.
